EC 1.14.16.6: mandelate 4-monooxygenase (BRENDA)
Synonyms: L-mandelate-4-hydroxylase, mandelic acid 4-hydroxylase, oxygenase, mandelate 4-mono-
KEGG pathways: Aminobenzoate degradation; Microbial metabolism in diverse environments

Protein in Pseudomonas putida: studied in [Bhat 1976a, Bhat 1973, Bhat 1976b]
Natural substrates and products in Pseudomonas putida: (S)-2-hydroxy-2-phenylacetate + tetrahydropteridine + O2 -> ? (i.e. L-mandelate, first step of oxidative degradation of L-mandelate by Pseudomonas convexa) [Bhat 1976b]
Substrates and products in Pseudomonas putida: (S)-2-hydroxy-2-phenylacetate + tetrahydropteridine -> (S)-4-hydroxymandelate + dihydropteridine + H2O [Bhat 1976a, Bhat 1973]; (S)-2-hydroxy-2-phenylacetate + tetrahydropteridine -> (S)-4-hydroxymandelate + dihydropteridine + H2O (i.e. L-mandelate, highly substrate specific, D-mandelate is not hydroxylated) [Bhat 1976b]
Cofactors in Pseudomonas putida: NADPH [Bhat 1976a, Bhat 1973]; NADPH (required) [Bhat 1976b]
Metals and ions in Pseudomonas putida: Fe2+ (required) [Bhat 1976a, Bhat 1973, Bhat 1976b]; Fe2+ (Km: 0.047 mM) [Bhat 1976b]
Activators (+) in Pseudomonas putida: 2-amino-4-hydroxy-6,7-dimethyl-tetrahydropteridine [Bhat 1976a]; tetrahydropteridine (required) [Bhat 1973]; 2-amino-4-hydroxy-6,7-dimethyl-tetrahydropteridine (pteridine cofactor required, 2-amino-4-hydroxy-6,7-dimethyl-tetrahydropteridine is most effective, optimal concentration is 0.000025 mM) [Bhat 1976b]; tetrahydrofolic acid (pteridine cofactor required, 50% of the activity of 2-amino-4-hydroxy-6,7-dimethyl-tetrahydropteridine) [Bhat 1976b]
Inhibitors (-) in Pseudomonas putida: 1,10-phenanthroline (0.5 mM, 88% inhibition) [Bhat 1976b]; 2,2'-bipyridyl (0.5 mM, 83% inhibition) [Bhat 1976b]; 2-amino-4-hydroxy-6,7-dimethyl-tetrahydropteridine (above 0.000025 mM, slight inhibition) [Bhat 1976b]; 4-hydroxymercuribenzoate (partially reversible by thiol compounds) [Bhat 1976b]; 8-hydroxyquinoline (0.5 mM, 60% inhibition) [Bhat 1976b]; Ag2+ (0.0001 mM, 42% inhibition) [Bhat 1976b]; amethopterin [Bhat 1976b]; Aminopterine [Bhat 1976b]; Cd2+ (0.0001 mM, 66% inhibition) [Bhat 1976b]; Cu2+ (0.0001 mM, 40% inhibition) [Bhat 1976b]; diethyldithiocarbamate (0.5 mM, 16% inhibition) [Bhat 1976b]; EDTA (0.5 mM, 64% inhibition) [Bhat 1976b]; guanidine hydrochloride (2.0 mM, 95% inhibition) [Bhat 1976b]; Hg2+ (0.0001 mM, 56% inhibition) [Bhat 1976b]; iodoacetamide (weak) [Bhat 1976b]; iodoacetate (weak) [Bhat 1976b]; NEM [Bhat 1976b]; SDS (0.1 mM, complete inhibition) [Bhat 1976b]; Thiourea (1.0 mM, complete inhibition) [Bhat 1976b]; Urea (2.0 mM, complete inhibition) [Bhat 1976b]
KM in Pseudomonas putida: 0.1 mM for (S)-2-Hydroxy-2-phenylacetate [Bhat 1976b]; 0.19 mM for NADPH [Bhat 1976b]
Specific activity in Pseudomonas putida: 0.021 µmol/min/mg [Bhat 1976b]
Localisation in Pseudomonas putida: soluble [Bhat 1976a, Bhat 1973]
Molecular weight in Pseudomonas putida: 91000 Da (gel filtration) [Bhat 1976b]
pH optimum in Pseudomonas putida: 5.4 [Bhat 1976a, Bhat 1973]; 5.4 (citrate-phosphate buffer) [Bhat 1976b]
pH range in Pseudomonas putida: 4.6-7.4 (half-maximal activity at pH 4.6 and pH 7.4) [Bhat 1976b]
Temperature optimum in Pseudomonas putida: 38 °C [Bhat 1976b]
Thermal stability in Pseudomonas putida: 55 °C (5 min, no loss of activity) [Bhat 1976b]
Storage in Pseudomonas putida: -20°C, partially purified enzyme is stable for 36-40 h [Bhat 1976b]

References:
[Bhat 1976a] Bhat, S.G.; Vaidyanathan, C.S. Involvement of 4-hydroxymandelic acid in the degradation of mandelic acid by Pseudomonas convexa (1976), J. Bacteriol., 127, 1108-1118.
[Bhat 1973] Bhat, S.G.; Ramanarayanan, M.; Vaidyanathan, C.S. Mandelic acid-4-hydroxylase, a new inducible enzyme from Pseudomonas convexa (1973), Biochem. Biophys. Res. Commun., 52, 834-842.
[Bhat 1976b] Bhat, S.G.; Vaidyanathan, C.S. Purifications and properties of L-mandelate-4-hydroxylase from Pseudomonas convexa (1976), Arch. Biochem. Biophys., 176, 314-323.